Reaction: decanoyl-CoA + Acetyldithio-CoA = 3-Oxododecanoyldithio-CoA + CoA
Not balanced or not checked.

The same reaction in each source database:
- SABIO-RK: Decanoyl-CoA + Acetyldithio-CoA = Coenzyme A + 3-Oxododecanoyldithio-CoA

Names: acetyl-CoA C-acyltransferase
EC numbers: 2.3.1.16 (acetyl-CoA C-acyltransferase)
Source identifiers: SABIO-RK 12465
MetaNetX MNXR131354
